MAPK8IP1 (mitogen-activated protein kinase 8 interacting protein 1)
Signalling relations curated in SPIKE. Organism: Homo sapiens.

Member of: JIP (family)
Upstream: SOCS3 inhibits (-) MAPK8IP1 by physical interaction [Miao 2008, PMID 18055217]
Downstream: MAPK8IP1 activates (+) MAPK8 by physical interaction [Mooser 1999, PMID 9933567]
Interacts with: ITGB3 [PMID 12606711]; ITGB7 [PMID 12606711]; EGFR [PMID 16273093]; APP (Y2H) [PMID 11517249, 17145710]; ITGB2 [PMID 12606711]; CIP2A [PMID 18286207]; MAP3K7 [PMID 16840345]; ATP6V0A4 [PMID 11724784]; ERBB2 [PMID 16273093]; NR2C2 (IP) [PMID 17709393]; MAP2K7 [PMID 16840345]; LRP2 (IP) [PMID 16713569]; MAPK8 [PMID 15314024, 16840345]; RECQL5 (IP) [PMID 16169070]